Regulated operon: cdd-era
Species: Bacillus subtilis 168
Database: DBTBS 4.1

Genes
Genes Synonyms Direction Genome position Function COG ID
cdd
- 2610927..2611337 COG0295F
era yqfH - 2610041..2610946 COG1159R

Operon evidence: Genome analysis
Reference:

Promoters

Binding factor Regulation Location Absolute position Binding seq.(cis-element) Experimental evidence
SigA Promoter -48:+6 2611373..2611426 TTTTTAGAAATGGGCGTGAAAAAAAGCGCGCGATTATGTAAAATATAAAGTGAT Wang PZ & Doi RH (1984): S1 RO
Song BH & Neuhard J (1989): HM
SigB Promoter -48:+6 2611373..2611426 TTTTTAGAAATGGGCGTGAAAAAAAGCGCGCGATTATGTAAAATATAAAGTGAT Wang LF, et al. (1984): S1 RO
Song BH & Neuhard J (1989): HM
Spo0A Positive ND ND ND Minkovsky N, et al. (2002): DB RG

Terminator

No Data
